Organism: Bacillus subtilis 168
Source: CoryneRegNet 7

Targets (1):
Operon starting at BSU_12300
  - uxaC (BSU_12300), galacturonate isomerase: site AAAACAAATCAAAATGTTAACGTTAACATTTTGAAATAGAATGA, experimental (DBTBS), PMID 9882655

Regulon: exuR regulon
Regulator gene: BSU_12370, transcriptional regulator (LacI family)
